# Slamf7
Organism: Mus musculus
Protein name: SLAM family member 7

Receptors in cell-cell communication lists:
1. Slamf7 (SLAM family member 7): listed by ConnectomeDB2025; inferred from the human pair; PMID 31358854